One subsystem of Koduru2022 - Lactobacillus plantarum ATCC8014 (BioModels MODEL2210190006), a genome-scale metabolic model of Lactiplantibacillus plantarum: 109 reactions and 86 genes.

1. 4-amino-4-deoxychorismate synthase, EC 2.6.1.85
   Chorismate + L-Glutamine → 4-amino-4-deoxychorismate + L-Glutamate  (cytoplasm)
   Genes: COBRAProtein53 [CS400_RS00410] or COBRAProtein54 [CS400_RS00590]

2. 4-aminobenzoate synthase, EC 4.1.3.38
   4-amino-4-deoxychorismate → 4-Aminobenzoate + H+ + Pyruvate  (cytoplasm)
   Genes: COBRAProtein52 [CS400_RS06815]

3. dihydropteroate synthase, EC 2.5.1.15
   2-Amino-4-hydroxy-6-hydroxymethyl-7,8-dihydropteridine diphosphate + 4-Aminobenzoate → Dihydropteroate + Diphosphate  (cytoplasm)
   Genes: COBRAProtein226 [CS400_RS13830]

4. dihydrofolate synthase, EC 6.3.2.12
   ATP + Dihydropteroate + L-Glutamate → ADP + 7,8-Dihydrofolate + H+ + Phosphate  (cytoplasm)
   Genes: COBRAProtein220 [CS400_RS13840] or COBRAProtein219 [CS400_RS10135]

5. dihydrofolate reductase, EC 1.5.1.3
   7,8-Dihydrofolate + H+ + NADPH ⇌ NADP+ + 5,6,7,8-Tetrahydrofolate  (cytoplasm)
   Genes: COBRAProtein218 [CS400_RS08135]

6. phosphoribosylaminoimidazolecarboxamide formyltransferase, EC 2.1.2.3
   10-Formyltetrahydrofolate + 5-Amino-1-(5-Phospho-D-ribosyl)imidazole-4-carboxamide ⇌ 5-Formamido-1-(5-phospho-D-ribosyl)imidazole-4-carboxamide + 5,6,7,8-Tetrahydrofolate  (cytoplasm)
   Genes: COBRAProtein78 [CS400_RS11400]

7. formate-tetrahydrofolate ligase, EC 6.3.4.3
   ATP + Formate + 5,6,7,8-Tetrahydrofolate → 10-Formyltetrahydrofolate + ADP + Phosphate  (cytoplasm)
   Genes: COBRAProtein253 [CS400_RS07760]

8. Methionyl tRNA formyltransferase, EC 2.1.2.9
   10-Formyltetrahydrofolate + L-Methionyl-tRNA (Met) → N-Formylmethionyl-tRNA + 5,6,7,8-Tetrahydrofolate  (cytoplasm)
   Genes: COBRAProtein264 [CS400_RS07070]

9. phosphoribosylglycinamide formyltransferase, EC 2.1.2.2
   10-Formyltetrahydrofolate + N1-(5-Phospho-D-ribosyl)glycinamide ⇌ N2-Formyl-N1-(5-phospho-D-ribosyl)glycinamide + H+ + 5,6,7,8-Tetrahydrofolate  (cytoplasm)
   Genes: COBRAProtein299 [CS400_RS11405]

10. glycine hydroxymethyltransferase, EC 2.1.2.1
   L-Serine + 5,6,7,8-Tetrahydrofolate ⇌ Glycine + H2O + 5,10-Methylenetetrahydrofolate  (cytoplasm)
   Genes: COBRAProtein305 [CS400_RS10370]

11. glycine synthase, EC 2.1.2.10
   Glycine + NAD+ + 5,6,7,8-Tetrahydrofolate ⇌ CO2 + 5,10-Methylenetetrahydrofolate + NADH + Ammonium  (cytoplasm)
   Genes: COBRAProtein41 [CS400_RS09295]

12. methylenetetrahydrofolate reductase (NADPH2), EC 1.5.1.20
   5-Methyltetrahydrofolate + NADP+ ⇌ 2 H+ + 5,10-Methylenetetrahydrofolate + NADPH  (cytoplasm)

13. methylenetetrahydrofolate dehydrogenase (NADP), EC 1.5.1.5
   5,10-Methylenetetrahydrofolate + NADP+ ⇌ 5,10-Methenyltetrahydrofolate + NADPH  (cytoplasm)
   Genes: COBRAProtein457 [CS400_RS06990]

14. methenyltetrahydrofolate cyclohydrolase, EC 3.5.4.9
   H2O + 5,10-Methenyltetrahydrofolate ⇌ 10-Formyltetrahydrofolate + H+  (cytoplasm)
   Genes: COBRAProtein457 [CS400_RS06990]

15. S Aminomethyldihydrolipoylprotein 6S tetrahydrofolate aminomethyltransferase (ammonia forming), EC 2.1.2.10
   H2O + 5,10-Methenyltetrahydrofolate ⇌ 5-Formyltetrahydrofolate + H+  (cytoplasm)
   Genes: COBRAProtein299 [CS400_RS11405]

16. Phosphoribosylglycinamide formyltransferase, EC 2.1.2.2
   N1-(5-Phospho-D-ribosyl)glycinamide + H2O + 5,10-Methenyltetrahydrofolate → N2-Formyl-N1-(5-phospho-D-ribosyl)glycinamide + 2 H+ + 5,6,7,8-Tetrahydrofolate  (cytoplasm)
   Genes: COBRAProtein299 [CS400_RS11405]

17. Tetrahydrofolate:L-glutamate gamma-ligase (ADP-forming), EC 6.3.2.17
   ATP + L-Glutamate + 5,6,7,8-Tetrahydrofolate ⇌ ADP + H+ + Phosphate + Tetrahydrofolyl-[Glu](2)  (cytoplasm)
   Genes: COBRAProtein220 [CS400_RS13840] or COBRAProtein219 [CS400_RS10135]

18. 5 Formiminotetrahydrofolate L glutamate N formiminotransferase, EC 2.1.2.5
   N-Formimidoyl-L-glutamate + H+ + 5,6,7,8-Tetrahydrofolate → 5-Formiminotetrahydrofolate + L-Glutamate  (cytoplasm)
   Genes: COBRAProtein264 [CS400_RS07070]

19. phosphoserine transaminase, EC 2.6.1.52
   L-Glutamate + 2-Oxo-3-hydroxy-4-phosphobutanoate ⇌ 2-Oxoglutarate + O Phospho 4 hydroxy L threonine  (cytoplasm)
   Genes: COBRAProtein608 [CS400_RS00955]

20. pyridoxine 5'-phosphate synthase, EC 2.6.99.2
   1-deoxy-D-xylulose 5-phosphate + NAD+ + O Phospho 4 hydroxy L threonine → CO2 + 2 H2O + H+ + NADH + Pyridoxine 5'-phosphate + Phosphate  (cytoplasm)

21. ATP:pyridoxine 5'-phosphotransferase, EC 2.7.1.35
   ATP + Pyridoxine ⇌ ADP + H+ + Pyridoxine 5'-phosphate  (cytoplasm)
   Genes: COBRAProtein390 [CS400_RS02405]

22. 3-methyl-2-oxobutanoate hydroxymethyltransferase, EC 2.1.2.11
   3-Methyl-2-oxobutanoate + H2O + 5,10-Methylenetetrahydrofolate ⇌ 2-Dehydropantoate + 5,6,7,8-Tetrahydrofolate  (cytoplasm)
   Genes: COBRAProtein78 [CS400_RS11400]

23. 2-dehydropantoate 2-reductase, EC 1.1.1.169
   2-Dehydropantoate + H+ + NADPH → NADP+ + (R)-Pantoate  (cytoplasm)
   Genes: COBRAProtein235 [CS400_RS10695] or COBRAProtein236 [CS400_RS11700]

24. 2 dehydropantoate formaldehyde lyase 3 methyl 2 oxobutanoate forming, EC 4.1.2.12
   2-Dehydropantoate ⇌ 3-Methyl-2-oxobutanoate + Formaldehyde  (cytoplasm)
   Genes: COBRAProtein78 [CS400_RS11400]

25. glycine synthase, EC 2.1.2.10
   Glycine + NAD+ + thglu3 ⇌ CO2 + mlthglu3 + NADH + Ammonium  (cytoplasm)
   Genes: COBRAProtein41 [CS400_RS09295]

26. methylenefolylpolyglutamate dehydrogenase (NAD), EC 1.5.1.5
   mlthglu3 + NADP+ → methglu3 + NADPH  (cytoplasm)
   Genes: COBRAProtein457 [CS400_RS06990]

27. methenylfolylpolyglutamate cyclohydrolase, EC 3.5.4.9
   H2O + methglu3 ⇌ 10fthglu3 + H+  (cytoplasm)
   Genes: COBRAProtein457 [CS400_RS06990]

28. glycine hydroxymethyltransferase, EC 2.1.2.1
   L-Serine + thglu3 ⇌ Glycine + H2O + mlthglu3  (cytoplasm)
   Genes: COBRAProtein305 [CS400_RS10370]

29. thiazole phosphate synthesis
   MPT synthase sulfurylated small subunit (MoaD-SH) + 1-deoxy-D-xylulose 5-phosphate + Glycine + NADP+ → 4-Methyl-5-(2-phosphoethyl)-thiazole + MPT synthase small subunit MoaD + CO2 + 2 H2O + 2 H+ + NADPH  (cytoplasm)
   Genes: COBRAProtein475 [CS400_RS06460]

30. thiamine-phosphate diphosphorylase, EC 2.5.1.3
   2-Methyl-4-amino-5-hydroxymethylpyrimidine diphosphate + 4-Methyl-5-(2-phosphoethyl)-thiazole + H+ → Diphosphate + Thiamin monophosphate  (cytoplasm)
   Genes: COBRAProtein692 [CS400_RS00580]

31. thiamine-phosphate kinase, EC 2.7.4.16
   ATP + Thiamin monophosphate ⇌ ADP + Thiamine diphosphate  (cytoplasm)

32. Thiamin diphosphate phosphohydrolase, EC 3.6.1.15
   H2O + Thiamine diphosphate → H+ + Phosphate + Thiamin monophosphate  (cytoplasm)
   Genes: COBRAProtein800 [CS400_RS14465] or COBRAProtein799 [CS400_RS05535]

33. dihydrofolate reductase, EC 1.5.1.3
   7,8-Dihydrofolate + NADP+ ⇌ Folate + NADPH  (cytoplasm)
   Genes: COBRAProtein218 [CS400_RS08135] or COBRAProtein268 [CS400_RS11875]

34. acetolactate synthase (Also catalyzes ACHBS), EC 4.1.3.18
   H+ + 2 Pyruvate → (S)-2-Acetolactate + CO2  (cytoplasm)
   Genes: COBRAProtein34 [CS400_RS04295]

35. 1-deoxy-D-xylulose 5-phosphate synthase, EC 2.2.1.7
   Glyceraldehyde 3-phosphate + H+ + Pyruvate → CO2 + 1-deoxy-D-xylulose 5-phosphate  (cytoplasm)
   Genes: COBRAProtein241 [CS400_RS10985]

36. 4-amino-5-hydroxymethyl-2-methylpyrimidine synthetase
   5-amino-1-(5-phospho-D-ribosyl)imidazole + H2O → 4-Amino-5-hydroxymethyl-2-methylpyrimidine + Glycolaldehyde + 0.5 O2 + Phosphate  (cytoplasm)
   Genes: COBRAProtein77 [CS400_RS14600] or COBRAProtein75 [CS400_RS04570] or COBRAProtein76 [CS400_RS12310]

37. hydroxymethylpyrimidine kinase ATP, EC 2.7.1.49
   4-Amino-5-hydroxymethyl-2-methylpyrimidine + ATP → 4-Amino-2-methyl-5-phosphomethylpyrimidine + ADP + H+  (cytoplasm)
   Genes: COBRAProtein819 [LLNZ_RS02365] or COBRAProtein818 [CS400_RS00575]

38. phosphomethylpyrimidine kinase, EC 2.7.4.7
   4-Amino-2-methyl-5-phosphomethylpyrimidine + ATP → 2-Methyl-4-amino-5-hydroxymethylpyrimidine diphosphate + ADP  (cytoplasm)
   Genes: COBRAProtein819 [LLNZ_RS02365] or COBRAProtein818 [CS400_RS00575]

39. Biotin synthase, EC 2.8.1.6
   S-Adenosyl-L-methionine + Dethiobiotin + Reduced ferredoxin + [2Fe-2S] iron-sulfur cluster → Biotin + 5'-Deoxyadenosine + Oxidized ferredoxin + H+ + L-Methionine + [2Fe-1S] desulfurated iron-sulfur cluster  (cytoplasm)
   Genes: COBRAProtein130 [CS400_RS12295] and COBRAProtein129 [CS400_RS12290]

40. biotin-[acetyl-CoA-carboxylase] ligase, EC 6.3.4.15
   ATP + Biotin + H+ → Biotinyl 5 AMP + Diphosphate  (cytoplasm)
   Genes: COBRAProtein126 [CS400_RS01505]

41. Biotinyl-5'-AMP:apo-[carboxylase] ligase (AMP-forming), EC 6.3.4.15
   Apo carboxylase + Biotinyl 5 AMP ⇌ AMP + Holo-carboxylase  (cytoplasm)
   Genes: COBRAProtein126 [CS400_RS01505]

42. N6 D Biotinyl L lysine amidohydrolase, EC 3.5.1.12
   Biocyt c + H2O ⇌ Biotin + L-Lysine  (cytoplasm)
   Genes: COBRAProtein654 [CS400_RS08365]

43. 3,4-Dihydroxy-2-butanone-4-phosphate, EC 4.1.99.12
   D-Ribulose 5-phosphate → 3,4-dihydroxy-2-butanone 4-phosphate + Formate + H+  (cytoplasm)
   Genes: COBRAProtein208 [CS400_RS06280]

44. riboflavin synthase, EC 2.5.1.9
   4-(1-D-Ribitylamino)-5-aminouracil + 3,4-dihydroxy-2-butanone 4-phosphate → 6,7-Dimethyl-8-(1-D-ribityl)lumazine + 2 H2O + Phosphate  (cytoplasm)
   Genes: COBRAProtein632 [CS400_RS06275]

45. riboflavin synthase, EC 2.5.1.9
   2 6,7-Dimethyl-8-(1-D-ribityl)lumazine → 4-(1-D-Ribitylamino)-5-aminouracil + Riboflavin  (cytoplasm)
   Genes: COBRAProtein632 [CS400_RS06275]

46. flavin reductase, EC 1.5.1.30
   H+ + NADPH + Riboflavin → NADP+ + Reduced riboflavin  (cytoplasm)
   Genes: COBRAProtein261 [CS400_RS13615] or COBRAProtein260 [CS400_RS11455] or COBRAProtein259 [CS400_RS11450] or COBRAProtein258 [CS400_RS06225] or COBRAProtein257 [CS400_RS04130] or COBRAProtein256 [CS400_RS01130] or COBRAProtein255 [CS400_RS00635]

47. riboflavin kinase, EC 2.7.1.26
   ATP + Riboflavin → ADP + flavin mononucleotide + H+  (cytoplasm)
   Genes: COBRAProtein265 [CS400_RS03660] or COBRAProtein266 [CS400_RS08745]

48. FMN adenylyltransferase, EC 2.7.7.2
   ATP + flavin mononucleotide + H+ → FAD + Diphosphate  (cytoplasm)
   Genes: COBRAProtein266 [CS400_RS08745] or COBRAProtein265 [CS400_RS03660]

49. FMN reductase, EC 1.5.1.42
   flavin mononucleotide + H+ + NADH → Reduced FMN + NAD+  (cytoplasm)
   Genes: COBRAProtein267 [CS400_RS00705]

50. NADH:flavin oxidoreductase, EC 1.5.1.42
   Reduced FMN + NAD+ ⇌ flavin mononucleotide + 2 H+ + NADH  (cytoplasm)
   Genes: COBRAProtein267 [CS400_RS00705]

51. FMN reductase (NADPH), EC 1.5.1.38
   flavin mononucleotide + H+ + NADPH → Reduced FMN + NADP+  (cytoplasm)
   Genes: COBRAProtein261 [CS400_RS13615] or COBRAProtein260 [CS400_RS11455] or COBRAProtein259 [CS400_RS11450] or COBRAProtein258 [CS400_RS06225] or COBRAProtein257 [CS400_RS04130] or COBRAProtein256 [CS400_RS01130] or COBRAProtein255 [CS400_RS00635]

52. flavin reductase, EC 1.5.1.30
   H+ + NADH + Riboflavin → NAD+ + Reduced riboflavin  (cytoplasm)
   Genes: COBRAProtein805 [CS400_RS09535]

53. formate-folylpolyglutamate ligase, EC 6.3.4.3
   ATP + Formate + thglu3 → 10fthglu3 + ADP + Phosphate  (cytoplasm)
   Genes: COBRAProtein253 [CS400_RS07760]

54. formamidopyrimidine nucleoside triphosphate amidohydrolase, EC 3.5.4.16
   Formamidopyrimidine nucleoside triphosphate + H2O ⇌ Formate + 2 H+ + Triaminopyrimidine triphosphate  (cytoplasm)
   Genes: COBRAProtein55 [CS400_RS13980]

55. 2 5 Diaminopyrimidine nucleoside triphosphate mutase, EC 1.4.1.2
   Triaminopyrimidine triphosphate ⇌ 2,5-Diamino-6-(5-triphosphoryl-3,4-trihydroxy-2-oxopentyl)- amino-4-oxopyrimidine  (cytoplasm)
   Genes: COBRAProtein55 [CS400_RS13980]

56. 2 Amino 4 hydroxy 6 erythro 1 2 3 trihydroxypropyl dihydropteridine triphosphate hydrolase, EC 3.5.4.16
   2,5-Diamino-6-(5-triphosphoryl-3,4-trihydroxy-2-oxopentyl)- amino-4-oxopyrimidine → 2-Amino-4-hydroxy-6-(erythro-1,2,3-trihydroxypropyl)dihydropteridine triphosphate + H2O  (cytoplasm)
   Genes: COBRAProtein55 [CS400_RS13980]

57. Dihydroneopterin triphosphate pyrophosphatase, EC 3.6.1.67
   2-Amino-4-hydroxy-6-(erythro-1,2,3-trihydroxypropyl)dihydropteridine triphosphate + H2O → Dihydroneopterin monophosphate + Diphosphate  (cytoplasm)
   Genes: COBRAProtein232 [CS400_RS13835]

58. Dihydroneopterin monophosphate dephosphorylase, EC 3.6.1.-
   Dihydroneopterin monophosphate + H2O → 2-Amino-4-hydroxy-6-(D-erythro-1,2,3-trihydroxypropyl)-7,8-dihydropteridine + H+ + Phosphate  (cytoplasm)

59. dihydroneopterin aldolase, EC 4.1.2.25
   2-Amino-4-hydroxy-6-(D-erythro-1,2,3-trihydroxypropyl)-7,8-dihydropteridine → 2-Amino-4-hydroxy-6-hydroxymethyl-7,8-dihydropteridine + Glycolaldehyde  (cytoplasm)
   Genes: COBRAProtein223 [CS400_RS13855]

60. 2-amino-4-hydroxy-6-hydroxymethyldihydropteridine diphosphokinase, EC 2.7.6.3
   2-Amino-4-hydroxy-6-hydroxymethyl-7,8-dihydropteridine + ATP → 2-Amino-4-hydroxy-6-hydroxymethyl-7,8-dihydropteridine diphosphate + AMP + H+  (cytoplasm)
   Genes: COBRAProtein386 [CS400_RS13850]

61. 6-pyruvoyltetrahydropterin synthase, EC 4.2.3.12
   2-Amino-4-hydroxy-6-(erythro-1,2,3-trihydroxypropyl)dihydropteridine triphosphate → 6-Pyruvoyl-5,6,7,8-tetrahydropterin + Inorganic triphosphate  (cytoplasm)
   Genes: COBRAProtein618 [CS400_RS00320]

62. 2 Amino 4 hydroxy 6 erythro 1 2 3 trihydroxypropyl dihydropteridine triphosphate phosphohydrolase alkaline optimum, EC 3.1.3.1
   2-Amino-4-hydroxy-6-(erythro-1,2,3-trihydroxypropyl)dihydropteridine triphosphate + 3 H2O → 2-Amino-4-hydroxy-6-(D-erythro-1,2,3-trihydroxypropyl)-7,8-dihydropteridine + 2 H+ + 3 Phosphate  (cytoplasm)
   Genes: COBRAProtein509 [CS400_RS09915]

63. 5-formyltetrahydrofolate cyclo-ligase, EC 6.3.3.2
   5-Formyltetrahydrofolate + ATP → ADP + 5,10-Methenyltetrahydrofolate + Phosphate  (cytoplasm)
   Genes: COBRAProtein272 [CS400_RS06860]

64. erythrose-4-phosphate dehydrogenase, EC 1.2.1.72
   D-Erythrose 4-phosphate + H2O + NAD+ → 4-Phospho-D-erythronate + 2 H+ + NADH  (cytoplasm)
   Genes: COBRAProtein298 [CS400_RS03370]

65. erythronate-4-phosphate dehydrogenase, EC 1.1.1.290
   4-Phospho-D-erythronate + NAD+ → H+ + NADH + 2-Oxo-3-hydroxy-4-phosphobutanoate  (cytoplasm)

66. GTP cyclohydrolase I, EC 3.5.4.16
   GTP + H2O → 2-Amino-4-hydroxy-6-(erythro-1,2,3-trihydroxypropyl)dihydropteridine triphosphate + Formate + H+  (cytoplasm)
   Genes: COBRAProtein368 [CS400_RS13845]

67. GTP cyclohydrolase II, EC 3.5.4.25
   GTP + 3 H2O → 2 5 Diamino 6 hydroxy 4 5 phosphoribosylamino pyrimidine + Formate + 2 H+ + Diphosphate  (cytoplasm)
   Genes: COBRAProtein208 [CS400_RS06280]

68. diaminohydroxyphosphoribosylaminopyrimidine deaminase, EC 3.5.4.26
   2 5 Diamino 6 hydroxy 4 5 phosphoribosylamino pyrimidine + H2O + H+ → 5-Amino-6-(5'-phosphoribosylamino)uracil + Ammonium  (cytoplasm)
   Genes: COBRAProtein369 [CS400_RS06270]

69. 5 amino 6 5 phosphoribosylamino uracil reductase, EC 1.1.1.193
   5-Amino-6-(5'-phosphoribosylamino)uracil + H+ + NADPH → 5-Amino-6-(5'-phosphoribitylamino)uracil + NADP+  (cytoplasm)
   Genes: COBRAProtein369 [CS400_RS06270]

70. pyrimidine phosphatase, EC 3.1.3.-
   5-Amino-6-(5'-phosphoribitylamino)uracil + H2O → 4-(1-D-Ribitylamino)-5-aminouracil + Phosphate  (cytoplasm)
   Genes: COBRAProtein582 [CS400_RS01715]

71. hydroxyethylthiazole kinase, EC 2.7.1.50
   4-Methyl-5-(2-hydroxyethyl)-thiazole + ATP → 4-Methyl-5-(2-phosphoethyl)-thiazole + ADP + H+  (cytoplasm)
   Genes: COBRAProtein375 [CS400_RS00570]

72. NAD kinase, EC 2.7.1.23
   ATP + NAD+ → ADP + H+ + NADP+  (cytoplasm)
   Genes: COBRAProtein486 [CS400_RS09580]

73. NAD nucleosidase, EC 3.2.2.5
   H2O + NAD+ → ADPribose + H+ + Nicotinamide  (cytoplasm)

74. nicotinamidase, EC 3.5.1.19
   H2O + Nicotinamide ⇌ Nicotinate + Ammonium  (cytoplasm)

75. NAPRTase, EC 2.4.2.11
   H+ + Nicotinate + 5-Phospho-alpha-D-ribose 1-diphosphate → Nicotinate D-ribonucleotide + Diphosphate  (cytoplasm)
   Genes: COBRAProtein491 [CS400_RS11630] or COBRAProtein490 [CS400_RS02370]

76. nicotinate-nucleotide adenylyltransferase, EC 2.7.7.18
   ATP + H+ + Nicotinate D-ribonucleotide → Deamino-NAD+ + Diphosphate  (cytoplasm)
   Genes: COBRAProtein494 [CS400_RS06695]

77. NAD synthase (nh4), EC 6.3.1.5
   ATP + Deamino-NAD+ + Ammonium → AMP + H+ + NAD+ + Diphosphate  (cytoplasm)
   Genes: COBRAProtein489 [CS400_RS02375]

78. NAD synthase (glutamine-hydrolysing), EC 6.3.5.1
   ATP + Deamino-NAD+ + L-Glutamine + H2O → AMP + L-Glutamate + H+ + NAD+ + Diphosphate  (cytoplasm)
   Genes: COBRAProtein489 [CS400_RS02375]

79. nicotinic acid mononucleotide pyrophosphorylase, EC 2.4.2.11
   ATP + H2O + Nicotinate + 5-Phospho-alpha-D-ribose 1-diphosphate → ADP + Nicotinate D-ribonucleotide + Phosphate + Diphosphate  (cytoplasm)
   Genes: COBRAProtein491 [CS400_RS11630] or COBRAProtein490 [CS400_RS02370]

80. NAD(P)H dehydrogenase (quinone), EC 1.6.5.2
   H+ + Menaquinone 7 + NADPH ⇌ fs_mqn3 + Menaquinol 7 + NADP+  (cytoplasm)
   Genes: COBRAProtein488 [CS400_RS13550] or COBRAProtein487 [CS400_RS08340]

81. pantothenate kinase, EC 2.7.1.33
   ATP + (R)-Pantothenate → D-4-Phosphopantothenate + ADP + H+  (cytoplasm)
   Genes: COBRAProtein587 [CS400_RS03920]

82. phosphopantothenate-cysteine ligase, EC 6.3.2.5
   D-4-Phosphopantothenate + CTP + L-Cysteine → N-((R)-4-Phosphopantothenoyl)-L-cysteine + CDP + H+ + Phosphate  (cytoplasm)
   Genes: COBRAProtein589 [CS400_RS07060]

83. phosphopantothenoylcysteine decarboxylase, EC 4.1.1.36
   N-((R)-4-Phosphopantothenoyl)-L-cysteine + H+ → CO2 + Pantetheine 4-phosphate  (cytoplasm)
   Genes: COBRAProtein589 [CS400_RS07060]

84. pantetheine-phosphate adenylyltransferase, EC 2.7.7.3
   ATP + H+ + Pantetheine 4-phosphate ⇌ Dephospho-CoA + Diphosphate  (cytoplasm)
   Genes: COBRAProtein619 [CS400_RS09220]

85. dephospho-CoA kinase, EC 2.7.1.24
   ATP + Dephospho-CoA → ADP + CoA + H+  (cytoplasm)
   Genes: COBRAProtein233 [CS400_RS06605]

86. (R)-4'-Phosphopantothenate:L-cysteine ligase, EC 6.3.2.5
   D-4-Phosphopantothenate + ATP + L-Cysteine → N-((R)-4-Phosphopantothenoyl)-L-cysteine + AMP + H+ + Diphosphate  (cytoplasm)
   Genes: COBRAProtein589 [CS400_RS07060]

87. thiamine diphosphokinase, EC 2.7.6.2
   ATP + Thiamin → AMP + H+ + Thiamine diphosphate  (cytoplasm)
   Genes: COBRAProtein690 [CS400_RS07100]

88. NMN permease
   NMN [extracellular] → NMN [cytoplasm]
   Genes: COBRAProtein738 [CS400_RS02345] or COBRAProtein737 [CS400_RS01160]

89. ATP nicotinamide nucleotide adenylyltransferase, EC 2.7.7.1
   ATP + H+ + NMN → NAD+ + Diphosphate  (cytoplasm)
   Genes: COBRAProtein494 [CS400_RS06695]

90. ATP N ribosylnicotinamide 5 phosphotransferase, EC 2.7.1.22
   ATP + N_Ribosylnicotinamide ⇌ ADP + H+ + NMN  (cytoplasm)
   Genes: COBRAProtein266 [CS400_RS08745]

91. [enzyme]-S-sulfanyl-L-cysteine:adenylyl-[sulfur-carrier protein] sulfurtransferase, EC 2.8.1.4
   Adenylyl-[sulfur-carrier protein] + [2Fe-2S] iron-sulfur cluster ⇌ Thiocarboxy-[sulfur-carrier protein]  (cytoplasm)
   Genes: COBRAProtein479 [CS400_RS10155]

92. GTP 8 9 hydrolase, EC 3.5.4.29
   GTP + H2O + H+ → Formamidopyrimidine nucleoside triphosphate  (cytoplasm)
   Genes: COBRAProtein55 [CS400_RS13980]

93. protein-Npi-phosphohistidine-sugar phosphotransferase, EC 2.7.1.69
   L-Ascorbate [extracellular] + Phosphoenolpyruvate [cytoplasm] → L-ascorbate-6-phosphate [cytoplasm] + Pyruvate [cytoplasm]
   Genes: COBRAProtein776 [CS400_RS14825]

94. 3-Oxo-glutaryl-[ACP] methyl ester synthase, EC 1.1.1.100
   H+ + Malonyl acyl carrier protein + Malonyl-CoA methyl ester → CO2 + CoA + 3-Oxo-glutaryl-[acyl-carrier protein] methyl ester  (cytoplasm)
   Genes: COBRAProtein15 [CS400_RS07315]

95. 3-Oxo-glutaryl-[ACP] methyl ester reductase, EC 1.1.1.100
   H+ + NADPH + 3-Oxo-glutaryl-[acyl-carrier protein] methyl ester → 3-Hydroxyglutaryl-[acyl-carrier protein] methyl ester + NADP+  (cytoplasm)
   Genes: COBRAProtein13 [CS400_RS07310] or COBRAProtein14 [CS400_RS11600]

96. 3-Oxo-glutaryl-[ACP] methyl ester dehydratase, EC 4.2.1.59
   3-Hydroxyglutaryl-[acyl-carrier protein] methyl ester → Enoylglutaryl-[acyl-carrier protein] methyl ester + H2O  (cytoplasm)
   Genes: COBRAProtein4 [CS400_RS07290]

97. Enoylglutaryl-[ACP] methyl ester reductase, EC 1.3.1.9
   Enoylglutaryl-[acyl-carrier protein] methyl ester + H+ + NADH → Glutaryl-[acyl-carrier protein] methyl ester + NAD+  (cytoplasm)
   Genes: COBRAProtein502 [CS400_RS03915]

98. 3-Oxo-pimeloyl-[ACP] methyl ester synthase, EC 2.3.1.41
   Glutaryl-[acyl-carrier protein] methyl ester + H+ + Malonyl acyl carrier protein → acyl carrier protein + CO2 + 3-Oxo-pimeloyl-[acyl-carrier protein] methyl ester  (cytoplasm)
   Genes: COBRAProtein15 [CS400_RS07315]

99. acyl carrier protein phosphodiesterase, EC 3.1.4.14
   acyl carrier protein + H2O → apoprotein + H+ + Pantetheine 4-phosphate  (cytoplasm)
   Genes: COBRAProtein47 [CS400_RS02130] Closed in the default model.

100. acyl-carrier protein synthase, EC 2.7.8.7
   apoprotein + CoA → acyl carrier protein + H+ + Adenosine 3,5-bisphosphate  (cytoplasm)
   Genes: (COBRAProtein48 [CS400_RS07130] and COBRAProtein47 [CS400_RS02130]) or (COBRAProtein49 [CS400_RS07300] and COBRAProtein47 [CS400_RS02130])

101. 3-Oxo-pimeloyl-[ACP] methyl ester reductase, EC 1.1.1.100
   H+ + NADPH + 3-Oxo-pimeloyl-[acyl-carrier protein] methyl ester → 3-Hydroxypimeloyl-[acyl-carrier protein] methyl ester + NADP+  (cytoplasm)
   Genes: COBRAProtein13 [CS400_RS07310] or COBRAProtein14 [CS400_RS11600]

102. 3-Oxo-pimeloyl-[ACP] methyl ester dehydratase, EC 4.2.1.59
   3-Hydroxypimeloyl-[acyl-carrier protein] methyl ester → Enoylpimeloyl-[acyl-carrier protein] methyl ester + H2O  (cytoplasm)
   Genes: COBRAProtein4 [CS400_RS07290]

103. Enoylpimeloyl-[ACP] methyl ester reductase, EC 1.3.1.9
   Enoylpimeloyl-[acyl-carrier protein] methyl ester + H+ + NADH → NAD+ + Pimeloyl-[acyl-carrier protein] methyl ester  (cytoplasm)
   Genes: COBRAProtein502 [CS400_RS03915]

104. 5-methyltetrahydropteroyltriglutamate-homocysteine S-methyltransferase, EC 2.1.1.14
   5-Methyltetrahydropteroyltri-L-glutamate + L-Homocysteine → L-Methionine + Tetrahydropteroyltri-L-glutamate  (cytoplasm)
   Genes: COBRAProtein483 [CS400_RS06035]

105. hypothetical enzyme, EC 3.1.3.74
   H2O + Pyridoxamine 5-phosphate → Phosphate + Pyridoxamine  (cytoplasm)

106. pyridoxal kinase (Pyridoxamine), EC 2.7.1.35
   ATP + Pyridoxamine → ADP + H+ + Pyridoxamine 5-phosphate  (cytoplasm)
   Genes: COBRAProtein624 [CS400_RS03710]

107. pyridoxamine 5'-phosphate oxidase, EC 1.4.3.5
   H2O + O2 + Pyridoxamine 5-phosphate → Hydrogen peroxide + Ammonium + Pyridoxal 5-phosphate  (cytoplasm)
   Genes: COBRAProtein826 [CS400_RS00485]

108. Pyridoxal 5-phosphate phosphatase, EC 3.1.3.74
   H2O + H+ + Pyridoxal 5-phosphate → Phosphate + Pyridoxal  (cytoplasm)

109. pyridoxal kinase (Pyridoxal), EC 2.7.1.35
   ATP + Pyridoxal → ADP + 2 H+ + Pyridoxal 5-phosphate  (cytoplasm)
   Genes: COBRAProtein624 [CS400_RS03710]

Genes: COBRAProtein34, COBRAProtein47, COBRAProtein48, COBRAProtein49, COBRAProtein52, COBRAProtein53, COBRAProtein54, COBRAProtein77, COBRAProtein75, COBRAProtein76, COBRAProtein78, COBRAProtein126, COBRAProtein130, COBRAProtein129, COBRAProtein208, COBRAProtein218, COBRAProtein220, COBRAProtein219, COBRAProtein223, COBRAProtein226, COBRAProtein232, COBRAProtein233, COBRAProtein235, COBRAProtein236, COBRAProtein241, COBRAProtein253, COBRAProtein261, COBRAProtein260, COBRAProtein259, COBRAProtein258, COBRAProtein257, COBRAProtein256, COBRAProtein255, COBRAProtein264, COBRAProtein266, COBRAProtein265, COBRAProtein267, COBRAProtein268, COBRAProtein272, COBRAProtein298, COBRAProtein299, COBRAProtein305, COBRAProtein41, COBRAProtein368, COBRAProtein369, COBRAProtein375, COBRAProtein386, COBRAProtein457, COBRAProtein486, COBRAProtein488, COBRAProtein487, COBRAProtein489, COBRAProtein491, COBRAProtein490, COBRAProtein494, COBRAProtein582, COBRAProtein587, COBRAProtein589, COBRAProtein618, COBRAProtein619, COBRAProtein624, COBRAProtein632, COBRAProtein475, COBRAProtein690, COBRAProtein692, COBRAProtein738, COBRAProtein737, COBRAProtein608, COBRAProtein479, COBRAProtein502, COBRAProtein55, COBRAProtein509, COBRAProtein654, COBRAProtein390, COBRAProtein776, COBRAProtein4, COBRAProtein13, COBRAProtein14, COBRAProtein15, COBRAProtein800, COBRAProtein799, COBRAProtein805, COBRAProtein483, COBRAProtein819, COBRAProtein818, COBRAProtein826

Subsystem: Vitamin compounds metabolism